Tshz1: innate immunity interactions
Curated in InnateDB. Organism: Mus musculus.

- Rarg interacts with Tshz1 (physical association; Tshz1 dna). chromatin immunoprecipitation assay, embryo, PMID 25251699